Organism: Homo sapiens
Source: UniProt family, family

Members (13):
- DAAM1, DAAM2, DIAPH1, DIAPH2, DIAPH3, FHOD1, FHOD3, FMN1, FMN2, FMNL1, FMNL2, FMNL3, INF2

Category: Formin homology